MNXR129689: glutaminyl-tRNA synthase (glutamine-hydrolyzing)

Reaction: L-glutamine + L-Glutamyl-tRNA(Glu) + adenosine 5'-[gamma-thio]triphosphate = ADP + L-glutamate + L-Glutaminyl-tRNA(Gln) + phosphorothioic O,O,O-acid
Not balanced or not checked.
EC numbers: 6.3.5.7 (glutaminyl-tRNA synthase (glutamine-hydrolyzing))

The same reaction in each source database:
- SABIO-RK 10405: L-Glutamine + L-Glutamyl-tRNA(Gln) + Adenosine 5-O-(3-thiotriphosphate) = ADP + L-Glutamate + L-Glutaminyl-tRNA(Gln) + Thiophosphate
